MNXR203296: reaction in the MetaNetX namespace

Reaction: (2E,6E)-farnesyl diphosphate = (5S,9S,10S)-drim-7-en-11-yl diphosphate
Mass and charge balanced.

The same reaction in each source database:
- Rhea 81103: (2E,6E)-farnesyl diphosphate = (5S,9S,10S)-drim-7-en-11-yl diphosphate
